Cellular interaction model detailing S
Comparative insights into soybean and other oilseed crops’ defense mechanisms against Sclerotinia sclerotiorum
. Nick Talmo, et al. Front Plant Sci. 2025;16(NA). PMC12235320, F3

Cellular interaction model detailing S. sclerotiorum virulence mechanisms and corresponding defense responses of soybean, canola, and sunflower. Upon penetration of the host cell, S. sclerotiorum begins production of plant cell wall degrading enzymes (PCWDEs), including polygalacturonases (PGs), which are responsible for the degradation of the structural cell wall component pectin (yellow lines), resulting in decreased cell stability and production of damage-associated molecular patterns (DAMPs). DAMPs are recognized by host pattern recognition receptors (PRRs), which initiate MAPK signaling cascades that activate transcription factors (TFs) such as WRKYs and IBH1. Activation of TFs results in the synthesis of defense-related genes and hormone signaling. Additionally, certain TFs, such as IBH1, will produce downstream signals to halt the synthesis of genes related to growth and development S. sclerotiorum. Defense-related genes such as polygalacturonase inhibiting proteins (PGIPs) are synthesized and shuttled to the cell wall, where they will bind and deactivate PGs. However, S. sclerotiorum produces PGIP-inactivating effectors (SsPINE1), which possess a higher binding affinity to PGIP than PGs, resulting in the displacement of bound PGs, furthering the severity of cell wall degradation. Further interference of defense-related gene synthesis can be seen in the production of small RNAs (sRNA) by S. sclerotiorum. Some sRNAs produced by S. sclerotiorum are complementary to defense-related gene sequences and interfere with their production. Another major product of S. sclerotiorum includes oxalic acid and potentially other acids, such as fumaric acid, which inhibit several host defense mechanisms. Deposition of oxalic acid leads to acidification of the host cell, promoting Ca2+ chelation, resulting in the interference of Ca2+ signaling, dampening host immune responses, and weakening calcium pectate in the middle lamella, assisting in the hydrolysis of pectin via PGs. Furthermore, the suboptimal pH caused by oxalic acid interferes with host protein function and prevents programmed cell death (PCD), further impairing the host’s ability to defend itself. One defense strategy these hosts possess is the production of germin-like proteins (GLPs), which play many roles in the defense against S. sclerotiorum infection, but notably, facilitate the production of reactive oxygen species (ROS) and have predicted oxalate oxidase activities, which could help slow the acidification of the host cell. Host cell receptors also initiate defense responses via activation and reprogramming of the phenylpropanoid pathway. The phenylpropanoid pathway produces several defense-related compounds, including cinnamic acid, benzoic acid, and ferulic acid, which have inhibitory activity on S. sclerotiorum’s growth and development. Lignin produced from the phenylpropanoid pathway provides structural defense within the cell wall, slowing the incursion of the pathogen. Anthocyanins from the phenylpropanoid pathway have antioxidant properties, which degrade reactive oxygen species, slowing the rate of PCD. Glyceollins, a glycine-specific isoflavonoid (denoted by the soybean flower) are products of the phenylpropanoid pathway, which have been shown to play a vital role in defense against S. sclerotiorum, although the exact mechanism is unknown. Finally, the phenylpropanoid pathway is one of the metabolic pathways in plants that produce salicylic acid (SA), which is a critical defense signaling hormone. SA is also produced within the chloroplasts, where changes in calcium concentrations within the thylakoid membrane are detected via host calcium-sensing receptors (CAS). Additionally, CAS activation can occur via the detection of MAMPs such as chitin. CAS activation positively regulates the production of SA in the chloroplasts, improving host defenses. However, S. sclerotiorum produces an integrin-like protein (SsITL), which localizes inside of the chloroplast, binding to the CAS proteins and preventing their activation and subsequent mobilization of defense signaling. Further, hormone signaling control is modulated by abscisic acid (ABA), which is understood to be a modulator of plant hormone response. ABA signaling is induced by the production of ROS, where it shifts hormone signals away from growth and development while promoting the further production of SA and antagonizing JA signaling. Another strategy employed by S. sclerotiorum is the interruption of host cell energy metabolism via the small secreted virulence-like protein (SsSSVP1), which interacts with the QCR8 subunit of the cytochrome III complex, preventing subcellular localization of the complex and interrupting electron transport and transmembrane proton exchange, inhibiting the production of ATP. A defense-related response specific to plants within the order brassicales (denoted by the canola flower) is the production of glucosinolates (GS). Glucosinolates do not directly inhibit S. sclerotiorum; however, the breakdown of GSs results in the formation of isothiocyanates (ITC), which have been shown to inhibit mycelial growth and sclerotial development. In response to the production of ITCs, S. sclerotiorum synthesizes enzymes that hydrolyze ITCs (SsSaxA), detoxifying the antifungal metabolites. Created with BioRender.com
